Regulon: PrpR regulon
Species: Shewanella amazonensis SB2B
Database: RegPrecise 3
Biological process: Methylcitrate utilization
Effector: 2-methylcitrate
Regulator family: GntR/Others
Regulator locus tag: Sama_3293
Regulog: PrpR - Shewanellaceae
Regulator type: Transcription factor
Regulation mode: repressor
Size: 5 genes in 1 operons
Method: comparative genomics reconstruction; positions are relative to the first gene's start codon

Regulated operons:
Operon prpR-prpB-prpC-acnD-prpF
  Sites: GTTGTTGACAAT at -228 (score 4.8); ATTGTTGACAAT at -83 (score 5.2)
  prpR (Sama_3293): Propionate catabolism operon transcriptional regulator of GntR family
  prpB (Sama_3294): Methylisocitrate lyase (EC 4.1.3.30)
  prpC (Sama_3295): 2-methylcitrate synthase (EC 2.3.3.5)
  acnD (Sama_3296): Aconitate hydratase, predicted 2-methylcitrate dehydratase FeS dependent (EC 4.2.1.79)
  prpF (Sama_3297): Aconitase accessory protein PrpF
